SynGO synapse annotation of Rimbp2
Organism: Mus musculus
Type: Gene Ontology causal activity model
Rationale: Sclip et al provide multiple lines of evidence to demonstrate that RIMBP2 regulates BK-channels at the presynapse: - Using yeast-2-hybrid and immunoprecipitation it is shown that RIMBP2 interacts with BK-alpha. (Figure 1) -In HEK cells, RIMBP2 recruits BK-alpha to the plasma membrane (figure 1 D, E) and increases the BK-alpha mediated K+ current at lower membrane voltages (figure 4). -In line with the observations above, knockout of RIMBP1 and RIMBP2 (DKO) reduces the BK-mediated K+ current in the Calyx of Held (Figure 6A-H), and slow down the activation kinetics of these currents (Figure 6J-M). -The DKO also reduces the recruitment of BK-alpha to the presynaptic terminal (Figure 8).. Experimental description: RBP1/RBP2 conditional and constitutive DKO mice were described previously (Acuna et al, 2015, 2016). To delete RBP1 and RBP2 in the calyx of Held, conditional DKO mice were crossed with Krox-20-Cre mice (Voiculescu et al, 2000).
Gene products: Rimbp2

Annotated activities:
1. voltage-gated monoatomic ion channel activity involved in regulation of presynaptic membrane potential, enabled by Rimbp2 [cell-based assay, confocal microscopy, direct assay, knockout, patch-clamp recording: PMID 29967030]
   occurs in: calyx of Held [PMID 29967030]